DMAP1 (DNA methyltransferase 1 associated protein 1)
Signalling relations curated in SPIKE. Organism: Homo sapiens.

- Member of: NuA4 (complex); SRCAP-(SWR-C) (complex)
- Interacts with: ZNHIT1 (Y2H) [PMID 17145710]; RUVBL2 (Y2H) [PMID 17145710]; TSG101 (Y2H) [PMID 17145710]; VPS72 (Y2H) [PMID 17145710]; ACTL6A (Y2H) [PMID 17145710]; MRGBP (Y2H) [PMID 17145710]; RUVBL1 (Y2H) [PMID 17145710]